Pathway figure: Network-based Cardiac Electrophysiology Simulator with Realistic Signal Generation and Response to Pacing Maneuvers
Paper: A Network-based Cardiac Electrophysiology Simulator with Realistic Signal Generation and Response to Pacing Maneuvers. Shahriar Iravanian, et al. Comput Cardiol (2010). ;48:10.23919/cinc53138.2021.9662834. PMC9228610, F2

Caption: Baseline Graph Dynamical System model. Solid lines show the normal links. Dashed lines represent the pathological links. av: atrioventricular node, csda: coronary sinus (distal atrial), csma: coronary sinus (middle atrial), cspa: coronary sinus (proximal atrial), csdv: coronary sinus (distal ventricular), csmv: coronary sinus (middle ventricular), cspv: coronary sinus (proximal ventricular), hra: high right atrium, mahaim: atriofascicular pathway (Mahaim fiber), sept: septal area.
